hsa-miR-106b
Organism: Homo sapiens
Identifier: MIMAT0000680

Regulation collected from pathway and interaction resources:
- E2F1 (Transcription factor E2F1) induces transcription of hsa-miR-106b [TransmiR; PMID 19034270, 20404092]
- MYC (Myc proto-oncogene protein) represses transcription of hsa-miR-106b [TransmiR; PMID 20878079, 23028803]
- AHR (Aryl hydrocarbon receptor) induces transcription of hsa-miR-106b [TransmiR; PMID 24798859]
- ARNT (Aryl hydrocarbon receptor nuclear translocator) induces transcription of hsa-miR-106b [TransmiR; PMID 24798859]
- ATF4 (Cyclic AMP-dependent transcription factor ATF-4) represses transcription of hsa-miR-106b [TransmiR; PMID 22739985]
- E2F3 (Transcription factor E2F3) induces transcription of hsa-miR-106b [TransmiR; PMID 20404092]
- JUN (Transcription factor Jun) induces transcription of hsa-miR-106b [TransmiR; PMID 24292682]
- MAX (Protein max) induces transcription of hsa-miR-106b [TransmiR; PMID 20080637]
- MYCN (N-myc proto-oncogene protein) induces transcription of hsa-miR-106b [TransmiR; PMID 20080637]
- NFE2L2 (Nuclear factor erythroid 2-related factor 2) represses transcription of hsa-miR-106b [TransmiR; PMID 22739985]
- TAFAZZIN (Tafazzin) induces transcription of hsa-miR-106b [TransmiR; PMID 27797825]
- TEAD1 (Transcriptional enhancer factor TEF-1) induces transcription of hsa-miR-106b [TransmiR; PMID 27797825]
- WWTR1 (WW domain-containing transcription regulator protein 1) induces transcription of hsa-miR-106b [TransmiR; PMID 27797825]
- YAP1 (Transcriptional coactivator YAP1) induces transcription of hsa-miR-106b [TransmiR; PMID 27797825]